MNXR160579: CDP-diacylglycerol--glycerol-3-phosphate 3-phosphatidyltransferase

Reaction: CDP-diacylglycerol + sn-glycerol 3-phosphate = 1-(3-sn-phosphatidyl)-sn-glycerol 3-phosphate (MRSA) + CMP
Not balanced or not checked.
Compounds:
- CDP-diacylglycerol (MNXM1092671; biggM:cdpdag_MRSA)
- sn-glycerol 3-phosphate (MNXM66; chebi:57597), C3H7O6P, charge -2, SMILES O=P([O-])([O-])OC[C@H](O)CO
- 1-(3-sn-phosphatidyl)-sn-glycerol 3-phosphate (MRSA) (MNXM1093956; biggM:pgp_MRSA)
- CMP (MNXM1103302; chebi:60377), C9H12N3O8P, charge -2, SMILES NC1=NC(=O)N([C@@H]2O[C@H](COP(=O)([O-])[O-])[C@@H](O)[C@H]2O)C=C1

The same reaction in each source database:
- BiGG PGSA_MRSA (CDP-diacylglycerol--glycerol-3-phosphate 3-phosphatidyltransferase): CMP C9H12N3O8P + H+ + 1-(3-sn-phosphatidyl)-sn-glycerol 3-phosphate (MRSA) = Glycerol 3-phosphate + CDP-diacylglycerol
